PEPTIDE-TRYPTOPHAN (cpd27781) in ModelSEED biochemistry

formula C11H11N2OR2, charge 1; SMILES *[NH2+][C@@H](Cc1c[nH]c2ccccc12)C(*)=O

Synonyms: -Trp-; L-tryptophan residue; L-tryptophyl; Trp; W; a [protein]-L-tryptophan; a peptide tryptophan

MetaCyc PEPTIDE-TRYPTOPHAN; ChEBI 29954

Consumed in:
- O2 + PEPTIDE-TRYPTOPHAN <=> PEPTIDE-FORMYLKYNURENINE (rxn20512, EC 1.13.11.26)
- 2 O2 + 2 PEPTIDE-TRYPTOPHAN <=> 2 H2O + TTQ (rxn44599)
- O2 + PEPTIDE-TRYPTOPHAN + PROT-CYS <=> 4 H+ + CTQ (rxn47391)